AURKB (aurora kinase B)
Signalling relations curated in SPIKE. Organism: Homo sapiens.

- Upstream: E2F4 activates (+) AURKB by transcription regulation. Generated from Curie catalysis cre1089 and reaction () [Calzone 2008, PMID 18319725]
- Upstream: MIR204 inhibits (-) AURKB. Real-Time RT-PCR [Lee 2010, PMID 20369013]
- Upstream: E2F1 activates (+) AURKB by transcription regulation. CDTYPE:UNKNOWN_TRANSITION
CELLDESIGNER_TYPE: TRANSCRIPTIONGenerated from Curie catalysis cre906 and reaction (re906) [Calzone 2008, PMID 18319725]
- Upstream: APC/C-CDC20 inhibits (-) AURKB by ubiquitination [Gutierrez 2006, PMID 16647857]
- Upstream: PARP1 inhibits (-) AURKB. ADP-ribosylation [Gutierrez 2006, PMID 16647857]
- Upstream: APC/C-FZR1 inhibits (-) AURKB by ubiquitination [Gutierrez 2006, PMID 16647857]
- Upstream: FOXM1 activates (+) AURKB by transcription regulation [Kim 2005, PMID 15817462] [Wang 2005, PMID 16314512] [Costa 2005, PMID 15689977] [Gusarova 2007, PMID 17173139]
- Upstream: BIRC5 activates (+) AURKB by physical interaction [Furuya 2009, PMID 19287963]
- Upstream: INCENP activates (+) AURKB by physical interaction [Sessa 2005, PMID 15866179]
- Downstream: AURKB activates (+) CENPA by phosphorylation [Zeitlin 2001, PMID 11756469]
- Downstream: AURKB inhibits (-) H3 by phosphorylation, acting on H3C7 [Fischle 2005, PMID 16222246] [Ota 2002, PMID 12234980]
- Downstream: AURKB activates (+) the regulation of E2F1 by RB1 by phosphorylation, acting on RB1. Aurora B phosphorylation leads to stabilization of Rb:E2F1 complexes and inhibition of endoreduplication, consistent with an Aurora B role in negatively regulating DNA synthesis after an aberrant mitosis with failed cytokinesis [Nair 2009, PMID 19225156]
- Downstream: AURKB activates (+) RB1 by phosphorylation. Aurora B phosphorylation leads to stabilization of Rb:E2F1 complexes and inhibition of endoreduplication, consistent with an Aurora B role in negatively regulating DNA synthesis after an aberrant mitosis with failed cytokinesis [Nair 2009, PMID 19225156]
- Downstream: AURKB activates (+) INCENP by phosphorylation [Marumoto 2005, PMID 15630414]
- Downstream: AURKB activates (+) KIF23 by phosphorylation [Marumoto 2005, PMID 15630414]
- Downstream: AURKB activates (+) RACGAP1 by phosphorylation [Marumoto 2005, PMID 15630414]
- Downstream: AURKB inhibits (-) VIM by phosphorylation [Goto 2003, PMID 12458200]
- Downstream: AURKB inhibits (-) REC8 by phosphorylation. The socond reference IS FROM C.eleganc [Gim?nez-Abi?n 2004, PMID 15242616] [Rogers 2002, PMID 11940606]
- Downstream: AURKB activates (+) KIF2C by phosphorylation [Marumoto 2005, PMID 15630414] [Lan 2004, PMID 14972678]
- Downstream: AURKB regulates (effect not stated) BIRC5 by phosphorylation [Wheatley 2004, PMID 14610074]
- Downstream: AURKB activates (+) DES by phosphorylation [Marumoto 2005, PMID 15630414]
- Downstream: AURKB activates (+) GFAP by phosphorylation. C.elegans [Rogers 2002, PMID 11940606]
- Interacts with: TBL3 (IP) [PMID 16169070]; SEPTIN1 (Y2H) [PMID 17145710]; RACGAP1 [PMID 18201571]; INCENP (IP) [PMID 16239925]; ANKZF1 (Y2H) [PMID 16169070, 17145710]; TACC1 (Y2H) [PMID 15064709, 17145710]; LARP1 (Y2H) [PMID 16179162]; BIRC5 (Y2H) [PMID 17099693, 17145710, 17681274]; BIRC6 [PMID 18329369]; PPP1CA (Y2H) [PMID 17145710, 17274640]